FGF/FGFR signaling pathway involved in resistance to oncotherapy
FGF/FGFR signaling pathway involved resistance in various cancer types. Yangyang Zhou, et al. J Cancer. 2020;11(8):2000-2007. PMC7052940, F1

Mechanism of FGF/FGFR signaling pathway involved in resistance to oncotherapy. (A) Gene amplification translates into FGFR overexpression, causing receptor accumulation and continuously activation of the down-stream signaling pathways, including ligands-dependent and independent pathways. (B) Increased FGF from tumor cell or microenvironment can overstimulate FGFR and its down-stream signaling pathways. (C) FGF/FGFR signalling may contribute to epithelial-mesenchymal transition (EMT). (D) FGF/FGFR signalling can promote angiogenesis and further induce resistance to antiangiotherapy. (E) Nuclear translocation of FGF or FGFR can accelerate DNA repairor regulate gene transcription. (F) Downregulation of negative regulated proteins, such as SPRY, can maintain the activation of FGF/FGFR signalling. (G) Activation of other survival signalling. FGF can regulate the expression of Bcl-xL and IXP via a protein complex containing S6K2, PKCɛand B-Raf. FGF can promote the demethylation of O6-methylguanine-DNA-methyltransferase (MGMT) promoter. FGF can upregulate the expression of EGFR via an intermediate protein YAP1.

Text mining of the figure suggests these Homo sapiens genes: STAT3, EGFR, CCND1, MGMT
